# CodY regulon

Organism: Streptococcus mutans UA159
Source: RegPrecise 3
Regulator type: Transcription factor
Regulation mode: repressor (activator)
Size: 58 genes in 24 operons
Method: comparative genomics reconstruction; positions are relative to the first gene's start codon

Regulated operons:
- rpoB-rpoC. Site: AAAATTCTGAAAATT at -84 (score 5.3). Genes: rpoB (SMU.1990): DNA-directed RNA polymerase beta subunit (EC 2.7.7.6); rpoC (SMU.1989): DNA-directed RNA polymerase beta' subunit (EC 2.7.7.6).
- thrC. Site: AATTGTCTGATAATT at -59 (score 5.2). Genes: thrC (SMU.70): Threonine synthase (EC 4.2.3.1).
- gdhA. Site: AATATTCAGAAAATT at -68 (score 5.6). Genes: gdhA (SMU.913): NADP-specific glutamate dehydrogenase (EC 1.4.1.4).
- gapN. Site: AATTTTCTGAATTTT at -89 (score 5.3). Genes: gapN (SMU.676): Non-phosphorylating glyceraldehyde-3-phosphate dehydrogenase (NADP) (EC 1.2.1.9).
- codY-pncA. Site: AATTTTCTGACAATT at -75 (score 5.4). Genes: codY (SMU.1824c): Nutrient limitation global transcriptional regulator CodY, CodY family; pncA (SMU.1823): Nicotinamidase (EC 3.5.1.19).
- SMU.1109. Site: AATTTTCTGAAAATA at -105 (score 5.3). Genes: SMU.1109 (SMU.1109c): Predicted Mn2+/Fe2+ transporter, NRAMP family.
- oppA1-oppB1-oppC1-oppD1-oppF1. Site: AATTTTCAGATTATT at -36 (score 5.3). Genes: oppA1 (SMU.255): Oligopeptide ABC transporter, substrate-binding protein (TC 3.A.1.5.1); oppB1 (SMU.256): Oligopeptide ABC transporter, permease protein 1 (TC 3.A.1.5.1); oppC1 (SMU.257): Oligopeptide ABC transporter, permease protein 2 (TC 3.A.1.5.1); oppD1 (SMU.258): Oligopeptide ABC transporter, ATP-binding protein 1 (TC 3.A.1.5.1); oppF1 (SMU.259): Oligopeptide ABC transporter, ATP-binding protein 2 (TC 3.A.1.5.1).
- serC-SMU.1655c-yesJ-serA. Site: AAAATTCTGAAAATT at -50 (score 5.3). Genes: serC (SMU.1656): Phosphoserine aminotransferase (EC 2.6.1.52); SMU.1655c: Hypothetical protein; yesJ (SMU.1654c): Acetyltransferase (EC 2.3.1.-), GNAT family; serA (SMU.1653): D-3-phosphoglycerate dehydrogenase (EC 1.1.1.95).
- hisC-hisZ-hisG-hisD-serB-hisB-SMU.1267c-hisH. Site: AATATTCAGAATTTT at -310 (score 5.1). Genes: hisC (SMU.1273): Histidinol-phosphate aminotransferase (EC 2.6.1.9); hisZ (SMU.1272): ATP phosphoribosyltransferase regulatory subunit (EC 2.4.2.17); hisG (SMU.1271): ATP phosphoribosyltransferase catalytic subunit (EC 2.4.2.17); hisD (SMU.1270): Histidinol dehydrogenase (EC 1.1.1.23); serB (SMU.1269): Phosphoserine phosphatase (EC 3.1.3.3); hisB (SMU.1268): Imidazoleglycerol-phosphate dehydratase (EC 4.2.1.19); SMU.1267c: hypothetical protein; hisH (SMU.1266): Imidazole glycerol phosphate synthase amidotransferase subunit (EC 2.4.2.-).
- nrgA-nrgB. Site: AATTTTTAGAAAATT at -85 (score 5.5). Genes: nrgA (SMU.1658): Ammonium transporter; nrgB (SMU.1657c): Nitrogen regulatory protein P-II.
- gltB-gltD. Site: AATTTTCAGAATTTT at -108 (score 5.3). Genes: gltB (SMU.365): Glutamate synthase [NADPH] large chain (EC 1.4.1.13); gltD (SMU.366): Glutamate synthase [NADPH] small chain (EC 1.4.1.13).
- ilvE. Site: AATTTTCAGAATTTT at -83 (score 5.3). Genes: ilvE (SMU.1203): Branched-chain amino acid aminotransferase (EC 2.6.1.42).
- leuA-leuB-leuC-leuD. Site: ATTTTTCAGAAAATT at -246 (score 5.4). Genes: leuA (SMU.1384): 2-isopropylmalate synthase (EC 2.3.3.13); leuB (SMU.1383): 3-isopropylmalate dehydrogenase (EC 1.1.1.85); leuC (SMU.1382): 3-isopropylmalate dehydratase large subunit (EC 4.2.1.33); leuD (SMU.1381): 3-isopropylmalate dehydratase small subunit (EC 4.2.1.33).
- ubiE. Site: TATTTTCAGAATATT at -65 (score 5.1). Genes: ubiE (SMU.1301c): SAM-dependent methyltransferase.
- ilvB-ilvN-ilvC-ilvA. Site: AATTTTTTGAAAATT at -42 (score 5.5). Genes: ilvB (SMU.231): Acetolactate synthase large subunit (EC 2.2.1.6); ilvN (SMU.232): Acetolactate synthase small subunit (EC 2.2.1.6); ilvC (SMU.233): Ketol-acid reductoisomerase (EC 1.1.1.86); ilvA (SMU.234): Threonine dehydratase (EC 4.3.1.19).
- cah. Site: AAAATTCTGAATATT at -136 (score 5.1). Genes: cah (SMU.1595): Carbonic anhydrase precursor (EC 4.2.1.1).
- SMU.63c. Site: AATTTTCTGAATTTT at -139 (score 5.3). Genes: SMU.63c: Conserved hypothetical secreted protein.
- dagA. Site: AATTTTCAGAAAAGA at -291 (score 4.7). Genes: dagA (SMU.1175): Sodium/glycine symporter.
- gluQ-gluH-gluM-gluP. Site: AATTTTCTGATAATA at -101 (score 5.1). Genes: gluQ (SMU.1519): Glutamate ABC transporter, ATP-binding protein; gluH (SMU.1520): Glutamate ABC transporter, substrate-binding protein; gluM (SMU.1521): Glutamate ABC transporter, permease protein 1; gluP (SMU.1522): Glutamate ABC transporter, permease protein 2.
- glnR-glnA. Site: AATTTTCAGAATATA at -39 (score 5.1). Genes: glnR (SMU.363): Nitrogen metabolism transcriptional regulator GlnR, MerR family; glnA (SMU.364): Glutamine synthetase type I (EC 6.3.1.2).
- thrA. Site: AATTTTCTGAATTTT at -53 (score 5.3). Genes: thrA (SMU.1748): Aspartokinase (EC 2.7.2.4).
- gldA2. Site: AATCTTCTGAATATT at -154 (score 5). Genes: gldA2 (SMU.1309c): Glycerol dehydrogenase (EC 1.1.1.6).
- aroA-aroK-pheA. Site: AATTTTCTAAAATTT at -61 (score 5.2). Genes: aroA (SMU.784): 5-Enolpyruvylshikimate-3-phosphate synthase (EC 2.5.1.19); aroK (SMU.785): Shikimate kinase I (EC 2.7.1.71); pheA (SMU.786): Prephenate dehydratase (EC 4.2.1.51).
- livK-livH-livM-livG-livF. Site: AATATTCAGATAATT at -66 (score 5.3). Genes: livK (SMU.1669): Branched-chain amino acids ABC transporter, substrate-binding protein (TC 3.A.1.4.1); livH (SMU.1668): Branched-chain amino acids ABC transporter, permease protein 1 (TC 3.A.1.4.1); livM (SMU.1667): Branched-chain amino acids ABC transporter, permease protein 2 (TC 3.A.1.4.1); livG (SMU.1666): Branched-chain amino acids ABC transporter, ATP-binding protein 1 (TC 3.A.1.4.1); livF (SMU.1665): Branched-chain amino acids ABC transporter, ATP-binding protein 2 (TC 3.A.1.4.1).

Biological process: Amino acid metabolism
Effector: Guanosine triphosphate; Branched-chain amino acids
Regulator family: CodY
Regulator locus tag: SMU.1824c
Regulog: CodY - Streptococcaceae
